Coenzyme A biosynthesis in Cereibacter sphaeroides (strain ATCC 17023 / DSM 158 / JCM 6121 / CCUG 31486 / LMG 2827 / NBRC 12203 / NCIMB 8253 / ATH 2.4.1.) (Rhodobacter sphaeroides)

Class: Cofactor biosynthesis

Sub-pathway: CoA from (R)-pantothenate
Step 1 of 5: Type III pantothenate kinase, gene coaX (RHOS4_11240), UniProt Q3J3E2, EC 2.7.1.33
  (R)-pantothenate + ATP = (R)-4'-phosphopantothenate + ADP + H(+) [RHEA:16373]
  Cofactors: NH4(+), K(+)
  Location: Cytoplasm
  Evidence for the pathway: by sequence model
Step 4 of 5: Phosphopantetheine adenylyltransferase, gene coaD (RHOS4_15530), UniProt Q3J263, EC 2.7.7.3
  (R)-4'-phosphopantetheine + ATP + H(+) = 3'-dephospho-CoA + diphosphate [RHEA:19801]
  Cofactors: Mg(2+)
  Location: Cytoplasm
  Function: Reversibly transfers an adenylyl group from ATP to 4'-phosphopantetheine, yielding dephospho-CoA (dPCoA) and pyrophosphate.
  Evidence for the pathway: by sequence model
Step 5 of 5: Dephospho-CoA kinase, gene coaE (RHOS4_28480), UniProt Q3IYG8, EC 2.7.1.24
  3'-dephospho-CoA + ATP = ADP + CoA + H(+) [RHEA:18245]
  Location: Cytoplasm
  Function: Catalyzes the phosphorylation of the 3'-hydroxyl group of dephosphocoenzyme A to form coenzyme A.
  Evidence for the pathway: by sequence model
